Text mining of the figure suggests these Homo sapiens genes: FOXO3, JUN, CPO, TNF, IL6, IL1B, GC

Caption: Major signaling pathways of GILZ. GILZ can regulate cell activation, apoptosis, proliferation, and inflammation mainly through several signaling pathways. GILZ directly binds p65 and p52 to inhibit NF-κB signaling to reduce the production of proinflammatory factors and macrophage phagocytosis. GILZ can directly bind Ras and inhibit downstream pathways. (1) inhibits the PI3K–Akt pathway to regulate apoptosis and cell survival; GILZ inhibits FOXO3A-mediated transcription, such as the pro-apoptotic protein, Bim. (2) The direct binding of GILZ to Ras and Raf leads to reduced activation of MEK, ERK, and MAPK, which inhibits cell growth and proliferation. (3) GILZ can directly bind c-Fos and c-Jun to inhibit AP-1 signaling, which prevents cell growth, cell differentiation, and inflammation. NF-κB, nuclear factor κB; AP-1, activator protein 1; FoxO3, forkhead box protein O3; ERK, extracellular signal-regulated kinase; MAPK, mitogen-activated protein kinase; PI3K, phosphoinositide 3-kinase; AKT: Protein kinase B (PKB), also known as Akt.
Paper: Glucocorticoid-Induced Leucine Zipper: A Promising Marker for Monitoring and Treating Sepsis. Ya-Jun He, et al. Front Immunol. 2020;11:606649. PMC7793647, F2
Pathway figure: Major signaling pathways of GILZ
